Disease: Familial Mediterranean fever
KEGG disease H00288
Also called: Familial hereditary periodic fever syndromes
Category: Immune system disease

Familial Mediterranean fever (FMF) is the most prevalent hereditary periodic fever, affecting 0.1% in people of Mediterranean descent. It is also reported throughout the world's populations. FMF is an autosomal recessive disorder caused by missense mutations in the MEFV gene, which encodes the pyrin protein. Mutations in pyrin may lead to uncontrolled inflammation due to IL-1beta hyperactivation. FMF is characterized by recurrent inflammatory fevers with sterile peritonitis, pleuritis, arthritis, myalgia and erysipelas-like skin lesions. Renal amyloidosis is the most severe complication, leads to renal failure. These symptoms start before 20 years of age in about 90% of cases.

## Genes
- MEFV (MEFV innate immunity regulator, pyrin)

## Pathways
- NOD-like receptor signaling pathway (hsa04621)

## Networks
- NLR signaling (nt06521)

## Drugs
- Canakinumab
- Colchicine

## Classification
- Human diseases in ICD-11 classification > 04 Diseases of the immune system > Autoinflammatory disorders > 4A60  Monogenic autoinflammatory syndromes
- Pathway-based classification of diseases > Immune system > nt06521  NLR signaling

## Cross-references
- ICD-11: 4A60.0
- MeSH: D010505
- OMIM: 249100 134610

## References
- Guz G et al. Current perspectives on familial Mediterranean fever. Curr Opin Infect Dis 22:309-15 (2009) PMID:19339884 [gene, drug]
- Bhat A et al. Genetics and new treatment modalities for familial Mediterranean fever. Ann N Y Acad Sci 1110:201-8 (2007) PMID:17911435 [gene, drug]
- Touitou I. The spectrum of Familial Mediterranean Fever (FMF) mutations. Eur J Hum Genet 9:473-83 (2001) PMID:11464238 [MEFV]
